Itgb1: innate immunity interactions
Curated in InnateDB. Organism: Mus musculus.

Complex of 3 interactors (physical association). protein cross-linking with a bifunctional reagent, epithelial cell, lens, PMID 18503049
Complex of 3 interactors (physical association). pull down, PMID 17377534
Itgb1 interacts with Itga3 (physical association). coimmunoprecipitation, endothelial cell, aortic endothelial cell line, PMID 15181153
Lgals3 interacts with Itgb1 (physical association). coimmunoprecipitation, endothelial cell, aortic endothelial cell line, PMID 15181153
Sparc interacts with Itgb1 (physical association). anti bait coimmunoprecipitation, epithelial cell, lens, PMID 18503049